Formononetin, a novel FGFR2 inhibitor, potently inhibits angiogenesis and tumor growth in preclinical models
Formononetin, a novel FGFR2 inhibitor, potently inhibits angiogenesis and tumor growth in preclinical models. Xiao Yu Wu, et al. Oncotarget. 2015 Dec 29;6(42):44563-44578. PMC4792576, F9

. Proposed model by which formononetin treatment suppresses tumor angiogenesis and growth via inhibiting FGFR2 signaling pathway.
